MNXR188245: Acetyl-CoA:hexanoate-CoA transferase

Reaction: hexanoyl-CoA + acetate = acetyl-CoA + hexanoate
Mass and charge balanced.
Compounds:
- hexanoyl-CoA (MNXM1103616; chebi:62620), C27H42N7O17P3S, charge -4, SMILES CCCCCC(=O)SCCNC(=O)CCNC(=O)[C@H](O)C(C)(C)COP(=O)([O-])OP(=O)([O-])OC[C@H]1O[C@@H](N2C=NC3=C2N=CN=C3N)[C@H](O)[C@@H]1OP(=O)([O-])[O-]
- acetate (MNXM26; chebi:30089), C2H3O2, charge -1, SMILES CC(=O)[O-]
- acetyl-CoA (MNXM1104266; chebi:57288), C23H34N7O17P3S, charge -4, SMILES CC(=O)SCCNC(=O)CCNC(=O)[C@H](O)C(C)(C)COP(=O)([O-])OP(=O)([O-])OC[C@H]1O[C@@H](N2C=NC3=C2N=CN=C3N)[C@H](O)[C@@H]1OP(=O)([O-])[O-]
- hexanoate (MNXM1653; chebi:17120), C6H11O2, charge -1, SMILES CCCCCC(=O)[O-]
EC numbers: 2.8.3.8 (acetate CoA-transferase)

The same reaction in each source database:
- BiGG HXCT (Acetyl-CoA:hexanoate-CoA transferase): Acetate + Hexanoyl-CoA (n-C6:0CoA) = Acetyl-CoA + Hexanoate (n-C6:0)
- ModelSEED rxn08733 (Acetyl-CoA:hexanoate-CoA transferase; HXCT): Acetyl-CoA + Hexanoate = Acetate + Hexanoyl-CoA
